COX13 (SGD:S000003159)
GO-CAM causal activity model. Organism: Saccharomyces cerevisiae S288C.

Annotated activities:
- COX13 has enzyme regulator activity [direct assay: PMID 10429195]
- COX13 acts in aerobic respiration [mutant phenotype: PMID 8395517]
- COX13 acts in mitochondrial respirasome assembly [mutant phenotype: PMID 22342701]
Other statements:
- COX13 (contributes to cytochrome-c oxidase activity) [direct assay: PMID 1331058]
- COX13 (located in mitochondrion) [direct assay: PMID 24478450]
- COX13 (part of respiratory chain complex IV) [direct assay: PMID 1331058]